Cellular stress/injury models impacted by O-GlcNAcylation
The multifaceted role of intracellular glycosylation in cytoprotection and heart disease. Priya Umapathi, et al. J Biol Chem. 2024 Jun;300(6). PMC11126959, F1

Cellular stress/injury models impacted by O-GlcNAcylation. Stress-induced changes in O-GlcNAc-cycling and O-GlcNAc–mediated cytoprotection have been observed in a broad range of environmental and physiological models. While global changes in O-GlcNAc levels are detected (both increased and decreased) in response to injury, protein specific studies identify a more nuanced model in which O-GlcNAc is cycled on and off proteins differentially. That is, while global levels of O-GlcNAc are increased, O-GlcNAcylation can be reduced on a subset of proteins. Similarly, in models where global O-GlcNAc levels are decreased, an elevation of O-GlcNAcylation is observed on a subset of proteins. Nonetheless, in all these models manipulating O-GlcNAc impacts survival, specifically acutely depressing O-GlcNAc promotes cell death, whereas acutely increasing O-GlcNAc augments survival. One interpretation of these data is that loss of O-GlcNAc on a subset of proteins promotes cell death, whereas elevation of O-GlcNAc on others promotes cell survival pathways. OGA, O-GlcNAcase; OGT, O-GlcNAc-transferase
